Caption: The nucleotide biosynthetic pathway as a potential metabolic vulnerability in RTs. ‘AMP’ denotes adenosine monophosphate, ‘GMP’ guanine monophosphate, ‘UMP’ uridine monophosphate, and ‘CTP’ cytidine triphosphate. Figure created using BioRender.com
Paper: SMARCB1 Deficiency as a Driver of the Hallmarks of Cancer in Rhabdoid Tumours: Novel Insights into Dysregulated Energy Metabolism, Emerging Targets, and Ongoing Clinical Trials. Abdul L. Shakerdi, et al. Metabolites. 2025 May;15(5). PMC12113536, F4
Pathway figure: Nucleotide biosynthetic pathway as a potential metabolic vulnerability in RTs
